Organism: Homo sapiens
Source: CORUM
Cell line: human brain, HEK293T cells
Purification: coimmunoprecipitation; gst pull down; western blot; flag tag
Reference: PMID 12590135

Subunits (2):
- HDAC4 (histone deacetylase 4): Histone deacetylase 4
- HDAC9 (histone deacetylase 9): Histone deacetylase 9

Complex: HDAC4-HDAC9 complex
The HDAC9 gene encodes multiple protein isoforms, some of which display distinct cellular localization patterns. For example, full-length HDAC9 is localized in the nucleus, but the isoform lacking the region encoded by exon 7 is in the cytoplasm. HDAC9 interacts and co-localizes with other HDACs and with a number of transcriptional repressors and co-repressors (PMID: 12590135).
Functions: histone deacetylase complex; histone deacetylase activity; histone deacetylase binding
